CLSPN: innate immunity interactions
Curated in InnateDB. Organism: Homo sapiens.

EGR1 interacts with CLSPN (physical association; CLSPN dna). chromatin immunoprecipitation assay, monocyte, peripheral blood, PMID 19374776